Reaction: NADH (MNXM10) + (2E)-geranial (MNXM1368412) = neoisomenthol (MNXM12445) + NAD(+) (MNXM8)
Not balanced or not checked.

The same reaction in each source database:
- ModelSEED: NAD + (+)-neoisomenthol = NADH + 3 H+ + Geranial

Names: alcohol dehydrogenase [NAD(P)+]; ALCOHOL-DEHYDROGENASE-NADP+-RXN.c.metaexp.CPD-4945_GERANIAL_NAD_NADH; alcohol dehydrogenase [NAD(P)]; alcohol:NAD(P)+ oxidoreductase; aldehyde reductase (NADPH/NADH); retinal reductase; alcohol dehydrogenase [NAD(P)(+)]
EC numbers: 1.1.1.71 (alcohol dehydrogenase [NAD(P)(+)])
Source identifiers: ModelSEED rxn36072
MetaNetX MNXR181406
